Relations of Homo sapiens KIR3DL2 in Comparative Toxicogenomics Database, through Pathway Commons

KIR3DL2 is affected by Arsenic [PMID 18414638]; S-(1,2-dichlorovinyl)-L-cysteine [PMID 35811015]; Triton X-100 [PMID 25377654]; benzo[a]pyrene [PMID 27901495]; valproic acid [PMID 29154799]; zinc sulfate [PMID 16330358].